# The Oligopeptide Transporter (OPT) Family (TC 2.A.67)

Transporter Classification Database family. Class 2: Electrochemical Potential-driven Transporters; subclass 2.A: Porters (uniporters, symporters, antiporters). 24 transport systems.

2.A.67.1.1  Oligopeptide transporter, OPT1
  Example: OPT1 of Candida albicans [Yeast]
  Substrates: oligopeptide
  Protein: O14411 - OPT1 - Candida albicans (Yeast) - 19 TMS - Endoplasmic reticulum membrane / Multi-pass membrane protein
  PMIDs: 9043116
  Pfam: PF03169

2.A.67.1.2  Sexual differentiation process, ISP4 protein (tetra peptide transporter)
  Example: ISP4 of Schizosaccharomyces pombe [Yeast]
  Substrates: tetrapeptide
  Protein: isp4 (P40900) - Sexual differentiation process protein isp4 - Schizosaccharomyces pombe (strain 972 / ATCC 24843) (Fission yeast) - 17 TMS - Membrane / Multi-pass membrane protein
  PMIDs: 7954893, 11859360
  Pfam: PF03169

2.A.67.1.3  The YJL212c gene protein (oligopeptide transporter, Opt1p; transports the mammalian pentapeptide, enkephalin, and the tripeptide, glutathione)
  Example: Opt1p (YJL212c) of Saccharomyces cerevisiae [Yeast]
  Substrates: glutathione, MET-enkephalin, oligopeptide
  Protein: OPT1 (P40897) - Oligopeptide transporter 1 - Saccharomyces cerevisiae (strain ATCC 204508 / S288c) (Baker's yeast) - 15 TMS - Cell membrane / Multi-pass membrane protein
  PMIDs: 7725802, 8641269, 10652283, 10788431, 14562106, 16847258, 18407956
  Pfam: PF03169

2.A.67.1.4  High affinity glutathione uptake porter, Hgt1p or OPT2 of 877 aas and ~12 TMSs in a 6 + 6 TMS arrangement. TMS 9 plays a role in glutathione recognition (Thakur & Bachhawat et al., 2010; Thakur and Bachhawat 2015). OPT2 shows highest affinity for reduced glutathione but also transports oxidized glutathione and glutathione conjugates with lesser affinities (Zulkifli et al. 2016). Residues have been identified that are essential for H+-dependent glutathione uptake (Zulkifli and Bachhawat 2017). OPT2 is upregulated to facilitate the uptake of oligopeptide and amino acid into yeast cells (Zhu et al. 2023).
  Example: Hgt1p of Saccharomyces cerevisiae (Q06593) [Yeast]
  Substrates: glutathione, glutathione conjugate, glutathione disulfide
  Protein: OPT2 (Q06593) - Oligopeptide transporter 2 - Saccharomyces cerevisiae (strain ATCC 204508 / S288c) (Baker's yeast) - 14 TMS - Membrane / Multi-pass membrane protein
  PMIDs: 9169875, 9643541, 10788431, 16847258
  Pfam: PF03169

2.A.67.1.5  The glutathione (tripeptide) uptake transporter, Opt1 or Pgt1 (Dworeck et al., 2009). Transports γ-Glu-Cys-Gly and Glu-Cys-Gly (Thakur et al., 2008). Mutations in the N-terminus allow functional expression in S. cerevisiae (Thakur and Bachhawat 2013).
  Example: Opt1 of Schizosaccharomyces pombe (O14031) [Yeast]
  Substrates: glutathione, tripeptide
  Protein: pgt1 (O14031) - Glutathione transporter 1 - Schizosaccharomyces pombe (strain 972 / ATCC 24843) (Fission yeast) - 15 TMS - Endoplasmic reticulum / Multi-pass membrane protein
  PMIDs: 11859360, 16823372, 18257517
  Pfam: PF03169

2.A.67.1.6  Tetra or penta oligopeptide uptake transporter OPT9 (highly expressed in microspores and bipolar pollen; Bock et al., 2006)
  Example: OPT9 of Arabidopsis thaliana (Q9FJD2) [Plants]
  Substrates: tetrapeptide, pentapeptide
  Protein: OPT9 (Q9FJD2) - Oligopeptide transporter 9 - Arabidopsis thaliana (Mouse-ear cress) - 15 TMS - Membrane / Multi-pass membrane protein
  PMIDs: 9872454, 11788749
  Pfam: PF03169

2.A.67.1.7  Oligopeptide transporter 3, Opt3, of 737 aas and 15 - 17 TMSs (Koh et al. 2002). It may be involved in the translocation of tetra- and pentapeptides across the cellular membrane, but it also acts as a metal transporter as a component capable of transporting Fe2+ and/or Cu2+ (Wintz et al. 2003). It is essential for early embryo development in Arabidopsis (Stacey et al. 2002). OPT3 proteins are involved in ROS regulation, plant stress responses, and basal pathogen resistance. The transport of iron through OPT3s may occur with glutathione (GSH) (Kurt 2021).
  Example: Opt3 of Arabidopsis thaliana (Mouse-ear cress)
  Substrates: iron(2+)
  Protein: OPT3 (O23482) - Oligopeptide transporter 3 - Arabidopsis thaliana (Mouse-ear cress) - 15 TMS - Membrane / Multi-pass membrane protein

2.A.67.2.1  'Yellow Stripe1' (YS1) Fe3+-phyto siderophore:H+ symporter. It takes up various metal cations (Fe3+, Zn2+, Cu2+, Ni2+, Mn2+ and Cd2+ when complexed with phytosiderophores, and Ni2+, Fe2+ and Fe3+ when complexed with nicotinamine) (Curie et al., 2001; Schaaf et al., 2004). This is one gene expressed under consitions of Zn2+ deficiency (Zhu et al. 2025).
  Example: YS1 of Zea mays [Plants]
  Substrates: hydron
  Protein: YS1 (Q9AY27) - Iron-phytosiderophore transporter yellow stripe 1 - Zea mays (Maize) - 14 TMS - Membrane / Multi-pass membrane protein
  PMIDs: 11201743, 14699112, 15107503
  Pfam: PF03169

2.A.67.2.2  The metal (iron, copper, and zinc) nicotinamide transporter, YSL1 (Waters et al., 2006) (57% identity with YS1). YSL1 and YSL3 function in the delivery of metal micronutrients to and from vascular tissues.
  Example: YSL1 of Arabidopsis thaliana (Q6R3L0) [Plants]
  Substrates: nicotinamide, nicotinamide, nicotinamide
  Protein: YSL1 (Q6R3L0) - Metal-nicotianamine transporter YSL1 - Arabidopsis thaliana (Mouse-ear cress) - 15 TMS - Membrane / Multi-pass membrane protein
  PMIDs: 10617198, 14593172, 11201743, 13129917, 16297069, 16815956
  Pfam: PF03169

2.A.67.2.3  The metal (iron and copper)-nicotinamide transporter, YSL2 (mediates lateral movement of metals in the vasculature; DiDonato et al., 2004) (62% identity with YS1).
  Example: YSL2 of Arabidopsis thaliana (Q6R3K9) [Plants]
  Substrates: nicotinamide, nicotinamide
  Protein: YSL2 (Q6R3K9) - Metal-nicotianamine transporter YSL2 - Arabidopsis thaliana (Mouse-ear cress) - 15 TMS - Cell membrane / Multi-pass membrane protein
  PMIDs: 15753101, 10048488, 14593172, 15255869
  Pfam: PF03169

2.A.67.2.4  The probable metal (iron, copper, and zinc)-nicotinamide transporter, YSL3; functionally redundant with YSL1 (Waters et al., 2006).
  Example: YSL3 of Arabidopsis thaliana (Q2EF88) [Plants]
  Substrates: nicotinamide, nicotinamide, nicotinamide
  Protein: YSL3 (Q2EF88) - Metal-nicotianamine transporter YSL3 - Arabidopsis thaliana (Mouse-ear cress) - 16 TMS - Membrane / Multi-pass membrane protein
  PMIDs: 16815956, 9872454
  Pfam: PF03169

2.A.67.2.5  The rice iron(III)-deoxymugineic acid transporter, YSL18 (specifically expressed in reproductive organs and phloem of lamina joints) (Aoyama et al., 2009).
  Example: YSL18 of Oryza sativa (Q941V3) [Plants]
  Substrates: 2'-deoxymugineic acid
  Protein: YSL18 (Q941V3) - Probable metal-nicotianamine transporter YSL18 - Oryza sativa subsp. japonica (Rice) - 14 TMS - Membrane / Multi-pass membrane protein
  PMIDs: 15255870, 12447438, 16100779, 17210932, 12869764
  Pfam: PF03169

2.A.67.2.6  OPT family member
  Example: OPT family homologue of Dictyostelium discoideum (Q54EF1) [Slime mold]
  Substrates: oligopeptide
  Protein: DDB_G0291554 (Q54EF1) - Putative uncharacterized protein - Dictyostelium discoideum (Slime mold) - 13 TMS - Membrane / Multi-pass membrane protein
  PMIDs: 15875012
  Pfam: PF03169

2.A.67.2.7  Putative oligopeptide transporter YGL114W
  Example: YGL114W of Saccharomyces cerevisiae [Fungi]
  Substrates: oligopeptide
  Protein: YGL114W (P53134) - Putative oligopeptide transporter YGL114W - Saccharomyces cerevisiae (strain ATCC 204508 / S288c) (Baker's yeast) - 15 TMS - Membrane / Multi-pass membrane protein
  PMIDs: 9169869, 18407956
  Pfam: PF03169

2.A.67.2.8  The metal-phytosiderophore complex transporter, HvYSL2 (Araki et al. 2011).
  Example: HvYSL2 of Hordeum vulgare [Plants]
  Substrates: phytosiderophore
  Protein: G3XDL3 - Putative iron-phytosiderophore transporter - Hordeum vulgare var. distichum (Two-rowed barley) - 14 TMS

2.A.67.2.9  Yellow stripe-like 7 protein, YSL7; expression gives rise to heavy metal tolerance in Brassica juncea (Wang et al. 2013).
  Example: YSL7 in Arabidopsis thaliana [Plants]
  Substrates: phytosiderophore
  Protein: YSL7 (Q9SHY2) - Probable metal-nicotianamine transporter YSL7 - Arabidopsis thaliana (Mouse-ear cress) - 14 TMS - Membrane / Multi-pass membrane protein

2.A.67.2.10  Ferric (Fe3+)-phytosiderophore uptake mediator (Yellow stripe like transporter) of 600 aas and 12 TMSs. The outer membrane loop between the sixth and seventh transmembrane regions is essential for substrate specificity. A synthetic peptide corresponding to the loop of HvYS1 forms an alpha-helix in solution, whereas that of the corn orthologue, ZmYS1, is flexible. Harada et al. 2007 proposed that this structural difference determines the narrow substrate specificity of HvYS1 compared to that of ZmYS1 which is of broad specificity.
  Example: HvYS1 of Hordeum vulgare (Barley)
  Substrates: phytosiderophore
  Protein: J7QZU1 - Putative iron(III)-phytosiderophore uptake mediator (Yellow stripe like transporter) - Hordeum vulgare (Barley) - 12 TMS

2.A.67.2.11  Ysl2 of 674 aas and 14 TMSs. OsYSL2 is a rice metal-nicotianamine transporter that is regulated by iron and expressed in the phloem (Koike et al. 2004). Methyl jasmonate increased Fe accumulation in leaves by increasing expression of FRDL1 (a member of the Mop family (TC# 2.A.66) and YSL2 transporters under arsenate toxicity (Mousavi et al. 2020).
  Example: YSL2 of Oryza sativa (rice)
  Substrates: iron(2+)
  Protein: YSL2 (Q6H3Z6) - Metal-nicotianamine transporter YSL2 - Oryza sativa subsp. japonica (Rice) - 14 TMS - Cell membrane / Multi-pass membrane protein

2.A.67.2.12  Metal-nicotianamine transporter, Yellow Stripe-like 4, YSl4, of 670 aas and possibly 16 TMSs in a 3 + 1 TMS pattern repeated 4 times. Metal ion transporters have been identified in chickpea, and the role of CaYSL4 in orchestrating iron content has been delineated (Singh et al. 2024). CaYSL4 showed specific expression in flower, leaf, shoot and seeds after Fe-deficiency treatment. It orchestrated Fe, Zn, Cu and Mn translocation in chickpea seeds (Singh et al. 2024) and was regulated by RNAi-mediated silencing. There are eight and 19 YSL proteins, respectively, encoded within the Arabidopsis and rice genomes. AtYSL4 and AtYSL6 are the only genes in Arabidopsis belonging to YSL Group II. They are localized to vacuole and internal membranes resembling the endoplasmic reticulum (Conte et al. 2013). YSL4 is a senescence-associated gene (Hanaoka et al. 2002). YSL6 is in the chloroplast membrane and together with YSL4, protects against iron excess in chloroplasts (Divol et al. 2013).
  Example: YSl4 of Arabidopsis thaliana (Mouse-ear cress)
  Substrates: (S,S,S)-nicotianamine, iron atom
  Protein: YSL4 (Q6R3K8) - Probable metal-nicotianamine transporter YSL4 - Arabidopsis thaliana (Mouse-ear cress) - 15 TMS - Membrane / Multi-pass membrane protein

2.A.67.3.1  Early sporulation protein, EspB (temporal control protein)
  Example: EspB of Myxococcus xanthus [Bacteria]
  Protein: Q9S433 - EspB - Myxococcus xanthus - 15 TMS - Membrane / Multi-pass membrane protein
  PMIDs: 10564511
  Pfam: PF03169

2.A.67.4.1  Orf HI0561/560
  Example: Orf of Haemophilus influenzae [Bacteria]
  Protein: HI_0561 (P44016) - Putative oligopeptide transporter HI_0561 - Haemophilus influenzae (strain ATCC 51907 / DSM 11121 / KW20 / Rd) - 15 TMS - Cell membrane / Multi-pass membrane protein
  PMIDs: 7542800
  Pfam: PF03169

2.A.67.4.2  OPT family member
  Example: OPT family member from Pyrococcus horikoshii (O58099) [Archaea]
  Substrates: oligopeptide
  Protein: O58099 - Putative uncharacterized protein PH0361 - Pyrococcus horikoshii - 17 TMS - Membrane / Multi-pass membrane protein
  PMIDs: 9679194
  Pfam: PF03169

2.A.67.4.3  OPT family member
  Example: OPT protein of Caulobacter crescentus (Q9A523) [Bacteria]
  Substrates: oligopeptide
  Protein: Q9A523 - Oligopeptide transporter, OPT family - Caulobacter crescentus - 18 TMS
  PMIDs: 11259647
  Pfam: PF03169

2.A.67.5.1  Putative oligopeptide transporter
  Example: Putative oligopeptide transporter of Myxococcus xanthus [Proteobacteria]
  Substrates: oligopeptide
  Protein: MXAN_RS11365 (Q1D9V0) - Putative oligopeptide transporter - Myxococcus xanthus (strain DK 1622) - 17 TMS